dTDP-(2R,4S,6S)-4,6-dihydroxy-2,4-dimethyloxan-3-one (cpd24107) in ModelSEED biochemistry

formula C17H24N2O14P2, charge -2, mass 544.0; SMILES Cc1cn([C@H]2C[C@H](O)[C@@H](COP(=O)([O-])OP(=O)([O-])O[C@@H]3C[C@](C)(O)C(=O)[C@@H](C)O3)O2)c(=O)[nH]c1=O; InChIKey JOZTVKXGCLUNKC-XXXNSVIPSA-L

Synonyms: dTDP-4-dehydro-3-C-methyl-2,6-dideoxy-alpha-D-glucose

MetaCyc CPD-13958

Formed in:
- S-Adenosyl-L-methionine + dTDP-4-oxo-2,6-dideoxy-alpha-D-glucose <=> S-Adenosyl-homocysteine + H+ + dTDP-(2R,4S,6S)-4,6-dihydroxy-2,4-dimethyloxan-3-one (rxn23256, EC 2.1.1.-)
- NADP + dTDP-beta-D-mycarose <=> NADPH + H+ + dTDP-(2R,4S,6S)-4,6-dihydroxy-2,4-dimethyloxan-3-one (rxn23257, EC 1.1.1.-)